EC 4.2.3.B27: trimethyl-methylidene-(3-methylidenepentenyl)decahydronaphthalene synthase (BRENDA)
Reaction: syn-copalyl diphosphate = (4aS,5R,8aS)-1,1,4a-trimethyl-6-methylidene-5-(3-methylidenepent-4-en-1-yl)decahydronaphthalene + diphosphate
Class: Lyases > Carbon-oxygen lyases > Acting on phosphates
Synonyms: Cyc2, diterpene cyclase-2

Protein in Kitasatospora griseola: cyc2 (Q9AJE3) [Nakano 2010]
Reaction and mechanism in Kitasatospora griseola: syn-copalyl diphosphate = (4aS,5R,8aS)-1,1,4a-trimethyl-6-methylidene-5-(3-methylidenepent-4-en-1-yl)decahydronaphthalene + diphosphate (compound has not been found in nature) [Nakano 2010]
Substrates and products in Kitasatospora griseola: syn-copalyl diphosphate -> (4aS,5R,8aS)-1,1,4a-trimethyl-6-methylidene-5-(3-methylidenepent-4-en-1-yl)decahydronaphthalene + diphosphate (product: yield about 55%) [Nakano 2010]
Metals and ions in Kitasatospora griseola: Mg2+ (presence is essential for enzymic activity) [Nakano 2010]
pH optimum in Kitasatospora griseola: 6.8 [Nakano 2010]; 7.5 (assay at) [Nakano 2010]
pH range in Kitasatospora griseola: 6.8-7.5 [Nakano 2010]
Temperature optimum in Kitasatospora griseola: 30 °C (assay at) [Nakano 2010]; 50 °C [Nakano 2010]
Names used in Kitasatospora griseola: Cyc2 (ambiguous) [Nakano 2010]; diterpene cyclase-2 (ambiguous) [Nakano 2010]

References:
[Nakano 2010] Nakano, C.; Hoshino, T.; Sato, T.; Toyomasu, T.; Dairi, T.; Sassa, T. Substrate specificity of the CYC2 enzyme from Kitasatospora griseola: production of sclarene, biformene and novel bicyclic diterpenes by the enzymatic reactions of labdane- and halimane-type diterpene diphosphates (2010), Tetrahedron Lett., 51, 125-128.